spiruchostatin A
Homo sapiens, Comparative Toxicogenomics Database, MeSH C485419

Spiruchostatin A results in increased activity of protein:
- BID, CASP3, CASP8 (PMID 25078973)

Effects on cell and tissue processes:
- spiruchostatin A results in increased apoptotic DNA fragmentation, in U937 Cells (PMID 25078973)
- Acetylcysteine inhibits the reaction [spiruchostatin A results in increased apoptotic process], in U937 Cells (PMID 25078973)
- spiruchostatin A results in increased apoptotic process, in U937 Cells (PMID 25078973)
- spiruchostatin A results in increased reactive oxygen species metabolic process, in U937 Cells (PMID 25078973)
- spiruchostatin A affects regulation of mitochondrial membrane potential, in U937 Cells (PMID 25078973)
- spiruchostatin A results in increased release of cytochrome c from mitochondria, in U937 Cells (PMID 25078973)
